Protoheme biosynthesis in Synechococcus elongatus (strain ATCC 33912 / PCC 7942 / FACHB-805) (Anacystis nidulans R2)

Class: Porphyrin-containing compound metabolism

Sub-pathway: protoheme from protoporphyrin-IX
Step 1 of 1: Ferrochelatase, gene hemH (Synpcc7942_0137), UniProt Q31S00, EC 4.98.1.1
  heme b + 2 H(+) = protoporphyrin IX + Fe(2+) [RHEA:22584]
  Location: Cytoplasm
  Evidence for the pathway: by sequence model
